Morc2a: innate immunity interactions
Curated in InnateDB. Organism: Mus musculus.

Complex of 291 interactors (physical association; G3bp1 rna, Mug1 rna, Sepsecs rna, Kif24 rna, Rtn3 rna, Tmem210 rna, Bpifb5 rna, Bcas1 rna, Mamld1 rna, 4933411K16Rik rna, Mfge8 rna, Tead3 rna, Cope rna, P4htm rna, Dnttip1 rna, Rab11fip2 rna, Dnajc10 rna, Src rna, Fbxo28 rna, Fstl4 rna, Mrpl15 rna, Zc3h10 rna, Mob3b rna, Mt4 rna, Bdkrb1 rna, Hmox1 rna, 6030452D12Rik rna, Ubr3 rna, Ikbke rna, Ctnna1 rna, Dcaf7 rna, Kndc1 rna, Camk1g rna, Dcaf5 rna, Hira rna, Ranbp2 rna, Kpnb1 rna, Mink1 rna, BC025446 rna, 1700019G17Rik rna, Ddx17 rna, Taar9 rna, Pgf rna, Mapk8ip2 rna, Rps2 rna, Slc25a4 rna, Chid1 rna, Slc25a1 rna, Pycrl rna, Tmprss3 rna, Gm6460 rna, Draxin rna, Tnxb rna, Fus rna, Rangap1 rna, Stk17b rna, Gtpbp6 rna, Fgfr4 rna, Miox rna, 2310061C15Rik rna, Tnrc6c rna, Nlrc5 rna, Epn1 rna, Dlst rna, Neu1 rna, Asb13 rna, Rere rna, Luc7l2 rna, Srsf1 rna, Ccnc rna, Ebf4 rna, Chd4 rna, Mknk2 rna, Hadh rna, Scarf2 rna, 2310036O22Rik rna, Acsf2 rna, Cxcr4 rna, Ddi2 rna, Mtch2 rna, Zfp692 rna, Ifngr2 rna, March6 rna, Rundc3a rna, Snhg3 rna, Kpna2 rna, Sox15 rna, BC005537 rna, Hdac10 rna, Pcsk7 rna, Npm3 rna, Pfkl rna, Gabarap rna, Serpina10 rna, Ddx51 rna, Sdk2 rna, Csnk1g2 rna, Pi4ka rna, Rnf115 rna, Sumo3 rna, Gnpat rna, Masp2 rna, Tbrg4 rna, Vamp2 rna, Sdf2l1 rna, Alg9 rna, Cth rna, Parvg rna, Tssk5 rna, Sh3rf1 rna, Zranb2 rna, Sec24c rna, Recql5 rna, Psmd6 rna, Parl rna, Rsl24d1 rna, Rnf5 rna, Mdn1 rna, Rab4b rna, Rexo1 rna, Thumpd3 rna, Atp13a2 rna, Pou2af1 rna, Timm23 rna, Chd3 rna, Tmbim6 rna, Ifrd2 rna, Srsf5 rna, Gnas rna, Smg5 rna, Hnrnpab rna, Mal rna, Pex19 rna, Srpr rna, Rnf4 rna, Olfr1163 rna, Traf2 rna, Bap1 rna, Aspa rna, Shisa5 rna, Acaca rna, Ddx50 rna, Olfr684 rna, Rbx1 rna, Coq6 rna, Dtnb rna, Eif4g1 rna, Morc2a rna, Opn5 rna, Anapc2 rna, Lrrc33 rna, Rabggtb rna, Pdia6 rna, Tcf3 rna, Glt8d1 rna, Wdr61 rna, Inhbb rna, Adnp2 rna, Ilf3 rna, Ubp1 rna, Ranbp3 rna, R3hdm1 rna, Mcm7 rna, Xrn2 rna, Hiat1 rna, Mcm4 rna, Pa2g4 rna, P2rx4 rna, Dand5 rna, Slc29a1 rna, Elovl1 rna, Ccna2 rna, Rbm38 rna, Dtymk rna, Appbp2 rna, ORF61 rna, Mef2d rna, Mkrn1 rna, Tkt rna, Ddx49 rna, Dgkz rna, Amy1 rna, Nat10 rna, Ankzf1 rna, Cabin1 rna, Ptp4a2 rna, Lactb2 rna, Pml rna, Imp3 rna, Polr2d rna, Bst2 rna, Emd rna, 2010204K13Rik rna, D4Wsu53e rna, Lrrc71 rna, Rcl1 rna, Arhgap23 rna, Ahcy rna, Bhlhe40 rna, Cyb5r1 rna, Bag3 rna, Ivns1abp rna, Lphn1 rna, Ak2 rna, Spcs3 rna, Tug1 rna, Nedd8 rna, B4galt1 rna, Pitpnm2 rna, 2410001C21Rik rna, Actc1 rna, Rasal1 rna, Rnf123 rna, TDPOZ1 rna, 1300001I01Rik rna, Xrcc6bp1 rna, Rer1 rna, Cyb5b rna, Pcnp rna, Stmn1 rna, Nup62 rna, Gna11 rna, Ncapd2 rna, Dpp7 rna, Vipas39 rna, Arfgap1 rna, Cd72 rna, Mll2 rna, Klhdc2 rna, Mll3 rna, Rmnd1 rna, 2810008D09Rik rna, Wdr77 rna, Slc35c2 rna, Tlk2 rna, Pdcd6 rna, Irf3 rna, Rgl2 rna, Rrnad1 rna, Clk1 rna, BC005624 rna, Zcchc17 rna, Fermt3 rna, Dync1li1 rna, Ing4 rna, Ace rna, Mettl22 rna, Tef rna, Dnaja3 rna, Pafah1b3 rna, Pdcd11 rna, Atp2a1 rna, Sall1 rna, Ctsa rna, Atg4d rna, Rbm6 rna, Slc25a12 rna, Psmb7 rna, Dctn2 rna, Ino80 rna, Chtop rna, Fbxl3 rna, Bmi1 rna, Csnk1d rna, Arl1 rna, Clcn4-2 rna, Tuba3a rna, Oxct1 rna, Trim25 rna, Tbc1d23 rna, Pnp rna, Mbtd1 rna, Trim11 rna, Akt3 rna, Kif1c rna, Prpsap1 rna, Smap2 rna, Larp1 rna, Olfr456 rna, Supt4h1 rna, Spata2 rna, Uhrf1bp1l rna, Sae1 rna). rna immunoprecipitation, B cell, spleen, PMID 23553835